Candidate Homo sapiens genes, from OCR of the figure and alias matching: LDHA, G6PD, PHGDH, PSPH, GLS, FASN, FH

Caption: Overview of the energy metabolic reprogramming in BC. The energy metabolic pathways, including the glycolysis, serine synthesis, glutamine metabolism, PPP, TCA cycle, fatty acids synthesis, and oxidation enhanced in BC, provide the sufficient capacity to maintain cell growth. GLUT1, glucose transporter 1; HK, hexokinase; PFK, phosphofructokinase; PK, pyruvate kinase; TCA, tricarboxylic acid cycle; α-KG, a-ketoglutarate; α-KGDH, α-ketoglutarate dehydrogenase complex; SDH, succinate dehydrogenase; FH, fumarase; LDHA, lactate dehydrogenase A; PPP, pentose phosphate pathway; G6PD, glucose-6-phosphate dehydrogenase; 6PGD, 6-phosphogluconate dehydrogenase; GLS, glutaminase; PHGDH, phosphoglycerate dehydrogenase; PSAT1, phosphoserine aminotransferase1; PSPH, phosphoserine phosphatase; PDK, pyruvate dehydrogenase kinase; PDH, pyruvate dehydrogenase; CPT1, carnitine palmitoyl transferase1; FASN, fatty acid synthase; 3-PHP, 3-phosphate hydroxypyruvate; 3-PS, 3-phosphatidylserine; ASCT, alanine-serine-cysteine-preferring transporter.
Paper: Energy metabolism pathways in breast cancer progression: The reprogramming, crosstalk, and potential therapeutic targets. Xuewei Zheng, et al. Transl Oncol. 2022 Dec;26:101534. PMC9482139, F1
Pathway figure: Energy metabolism pathways in breast cancer progression: The reprogramming, crosstalk, and potential therapeutic targets
